SERHL (Homo sapiens): relations recorded in Comparative Toxicogenomics Database

SERHL is affected by acrylamide [PMID 32763439]; aristolochic acid A [PMID 33212167]; benzo[a]pyrene [PMID 27901495]; calcitriol [PMID 21592394]; coumestrol [PMID 19167446]; paracetamol [PMID 26690555]; sodium arsenite [PMID 34032870]; testosterone [PMID 21592394]; valproic acid [PMID 29154799].